Inhibition of CYP7B activity leads to decreased reproductive success via decreased sexual behavior
Adverse outcome pathway 219, AOP-Wiki. Short name: Inhibition of CYP7B activity leads to decreased sexual behavior

Abstract:
This AOP details the linkage between CYP7B inhibition and decreased sexual behavior that adversely impacts reproductive success. CYP7B is expressed in the brain and catalyzes the conversion of pregnenolone to 7α-hydroxypregnenolone, a neurosteroid that stimulates the release of dopamine in the telencephalon. When released through this pathway, dopamine binds D2 receptor which is involved in induction of sexual behaviors, among other effects. Ketoconazole and other azole fungicides are potent inhibitor of cytochrome P450s, including CYP7B. They bind to the heme site of the enzyme preventing its catalytic activity. When exposed to one of these molecules, 7α-hydroxypregnenolone synthesis decreases which, in turn, reduces dopamine release in the telencephalon and limits sexual behavior. Since sexual behaviors are closely associated to reproductive success, its inhibition negatively affects the fitness of animals.
7α-hydroxypregnenolone was recently discovered and its function and regulation remain unclear. The few studies that focused on this neurosteroid and that were used for this AOP are based on in vitro and in vivo experiments quail and newt. Since the function of this neurosteroid differs in mammals, this AOP is only applicable to non-mammalian vertebrates. It is also limited to male.

Events in order:
1. Molecular initiating event: CYP7B activity, inhibition [molecular level]
2. Key event: 7α-hydroxypregnenolone synthesis in the brain, decreased [cellular level]
3. Key event: Dopamine release in the brain, decreased [tissue level]
4. Key event: Sexual behavior, decreased [individual level]
5. Key event: Decreased, Reproductive Success [individual level]
6. Adverse outcome: Decrease, Population growth rate [population level]

Causal links:
- CYP7B activity, inhibition leads to 7α-hydroxypregnenolone synthesis in the brain, decreased (adjacent)
- 7α-hydroxypregnenolone synthesis in the brain, decreased leads to Dopamine release in the brain, decreased (adjacent)
- Dopamine release in the brain, decreased leads to Sexual behavior, decreased (adjacent)
- Sexual behavior, decreased leads to Decreased, Reproductive Success (adjacent)
- Decreased, Reproductive Success leads to Decrease, Population growth rate (adjacent)
- 7α-hydroxypregnenolone synthesis in the brain, decreased leads to Sexual behavior, decreased (non-adjacent)

Prototypical stressors: Ketoconazole (CAS 65277-42-1)

Taxa (evidence): Japanese quail, Cynops pyrrhogaster
Life stages: Adult, reproductively mature
Sex: Male

Background:
This AOP shares most of its key events with AOP 218, with the exception of Locomotor activity, decreased (Event 1389). Due to this difference, the domain of applicability of the two AOPs differs and limits their compatibility. For that reason, two similar AOPs with different domain of applicability were created.

Evidence for chemical initiation (CYP7B activity, inhibition):
The binding of inhibitors to CYP7B is demonstrated in vitro with purified recombinant protein in presence of the inhibitor. Ligand-induced spectral changes is analyzed using spectrophotometric titration as a shift of the heme (Yantsevich et al., 2014).
Ketoconazole and other conazole are known to bind to CYPs preventing its enzymatic activity.
- CYP7B inhibitor (ketoconazole, 10-4 M) decreased the synthesis of 7α-hydroxypregnenolone
- CYP7B inhibitor (intracerebroventricular injection of ketoconazole) decreased the synthesis of 7α-hydroxypregnenolone in the male quail and newt brain, in vivo (Matsunaga et al., 2004; Rose et al., 1997; Tsutsui et al., 2008).
- The heme prosthetic group (catalytic site) of human recombinant CYP7B thightly bound to various imidazole- and triazole-based drugs in an in vitro spectrometric titration assay. The drugs with the highest affinities were the industrial pesticides tebuconazole (0.11 μm), propiconazole (0.13 μm) and the antifungal drugs tioconazole (0.15 μm) and miconazole (0.23 μm). Voriconazole and metyrapone (non-azole compound) also interacted with CYP7B (Yantsevich et al., 2014).

Regulatory relevance (Decrease, Population growth rate):
Maintenance of sustainable fish and wildlife populations (i.e., adequate to ensure long-term delivery of valued ecosystem services) is a widely accepted regulatory goal upon which risk assessments and risk management decisions are based.

Domain of applicability:
Taxons: This AOP is supported with evidence from studies conducted with newt and quail. Based on anticipated conservation of the biology associated with the KEs and KERs described, it is presumed to be applicable to all amphibian and bird.
Previous evidence suggest that this AOP is not applicable to mammal. All the key events of this AOP are described or are biologically plausible in mammal, but the relationship between them might differ, as suggested by Yau et al. (2006).
Sex: This AOP is applicable to male only.
Life Stage: This AOP applies to sexually mature animals since the endpoint is related to reproduction.

Essentiality of the key events:
Few studies measured multiple key events of this AOP. For this reason, the evidence for essentiality of the key events is mainly indirect and provided by a series of antagonist/exogenous supplementation experiments. The animal models used for these investigations were newt and quail.
Key event | Essentiality | Rational
MIE Inhibition of CYP7B | Moderate | At present, no CYP7B knock-out experiments were conducted in species of interest. However, several indirect evidences linking CYP7B inhibition to a decreased locomotor activity suggest an important correlation between the two events. CYP7B is the only enzyme able to synthesize 7α-hydroxypregnenolone and this neurosteroid is strongly related to locomotor activity http://www.genome.jp/dbget-bin/www_bget?rn:R08943. Inhibition of CYP7B with intracranial injection of ketoconazole decreased 7α-hydroxypregnenolone synthesis and decreased sexual behavior in newt and quail (Ogura et al., 2016, Toyoda et al., 2012). Ketoconazole is a non-specific inhibitor of cytochromes P450 activity known to bind to and inhibit CYP7B both in vitro and in vivo.
KE1 7α-hydroxypregnenolone, decreased | Strong | Direct evidences connecting this neurosteroid to sexual behavior were described. Intracerebroventricular injection of 7α-hydroxypregnenolone in male quail and newt induced spontaneous sexual behavior in a dose-dependent manner. The same treatment had no effect on female (Toyoda et al., 2012; Ogura et al., 2016).
KE2 Dopamine release, decreased | Moderate | There is strong evidence demonstrating the involvement of dopamine in sexual behavior among all vertebrates. However, only indirect evidence relates CYP7B inhibition to a decreased dopamine release. The rational is stronger for 7α-hydroxypregnenolone in relation to dopamine release, although this neurosteroid receptor remains to be identified. Sexual behavior was stimulated in male newt with intracerebroventricular injection of 7α-hydroxypregnenolone. Newt treated with a dopamine D2-like receptor antagonist (haloperidol or sulpiride) prior to receiving 7α-hydroxypregnenolone exhibited no increase in sexual behavior (Toyoda et al., 2012).
KE3 Locomotor activity, decreased | Strong | All the previous key events can decrease sexual behavior in male quail and newt.

Weight of evidence:
Biological plausibility
This AOP connects the CYP7B catalyzed synthesis on an important neurosteroid to a well characterized sequence of events. For instance, the involvement of dopamine in sexual behavior that in turn impacts on reproductive success is well described and undisputed (Melis et al., 1995; Hull et al., 2004). What is less characterized is the relation between 7α-hydroxypregnenolone and dopamine release. Since the neurosteroid receptor has yet to be identified, no direct interaction between 7α-hydroxypregnenolone and dopaminergic neuron has been demonstrated. It is thus possible that an intermediate event takes place in between to indirectly connect the neurosteroid to dopamine release.
In terms of structural plausibility, the brain expresses the steroidogenic enzymes required for pregnenolone synthesis, the main substrate of CYP7B. It also expresses CYP7B which synthesizes high concentration of 7α-hydroxypregnenolone in the diencephalon. This region of the brain is populated by neurons projecting into the striatum which is known to express a high quantity of D1- and D2-like dopamine receptor and control motor activity (Orgen S. et al., 1986; Mezey S. et al., 2002; Callier S. et al., 2003).
Uncertainties or inconsistencie
At present, there are no inconsistencies reported in the literature, but some gaps remain to be filled.
The most important ones are 7α-hydroxypregnenolone receptor localization and the connection between 7α-hydroxypregnenolone and dopamine release discussed in the previous section.
In addition, mammalian CYP7B not only catalyzes the 7α-hydroxylation of pregnenolone but also that of dehydroepiandrosterone (DHEA). Although no clear information reported this enzymatic reaction in the bird, it is plausible that CYP7B catalyzes the hydroxylation of DHEA. Thus, the phenotypic effect of CYP7B inhibition in the brain cannot be uniquely attributed to a depletion in 7α-hydroxypregnenolone. Additionally, ketoconazole is known to inhibit a variety of CYPs, which suggest that animal exposed to it are likely to have several other enzymes inhibited. It is plausible that the impacts of ketoconazole are the result of multiple CYPs inhibition that all converge towards the same phenotype. These off target effects greatly limit the investigations on 7α-hydroxypregnenolone since its concentration cannot be specifically decreased.
If a CYP7B knock-out in the brain was to be performed in an animal species, 7α-hydroxyDHEA supplementation would be required to properly study 7α-hydroxypregnenolone function.

Quantitative considerations:
This information is not available for the moment.